NFIB: pathway-derived functional interactions
Reactome functional interaction network. Organism: Homo sapiens.

NFIB acts on [activation] CRCP, POLR1C, POLR1D, POLR2E, POLR2F, POLR2H, POLR2K, POLR2L, POLR3A, POLR3B, POLR3C, POLR3D, POLR3E, POLR3F, POLR3G, POLR3GL, POLR3H, POLR3K.
NFIB inhibits (-) and is acted on by [activation, inhibition, same reaction] FOXA1.
NFIB inhibits (-) and is acted on by [activation, inhibition] CREBBP, EP300, ESR1, FOS, JUN, POU2F1, SP1.
NFIB is acted on by [expression control] GATA2.
NFIB is functionally linked, without direction, to [same reaction] FOXA2, FOXA3, NFIA, NFIC, NFIX, SSB.